Proposed mechanism of Th1 cell polarization by inhalation of allergen contaminated with endotoxin (lipopolysaccharide)
Immunopathogenesis of Allergic Asthma: More Than the Th2 Hypothesis. You-Me Kim, et al. Allergy Asthma Immunol Res. 2013 Jul;5(4):189-196. PMC3695232, F3

Proposed mechanism of Th1 cell polarization by inhalation of allergen contaminated with endotoxin (lipopolysaccharide). At high levels, lipopolysaccharide (LPS) induces IFN-γ production by airway structural cells, such as epithelial cells, macrophages or NK cells. Immature dendritic cells (DCs) uptake allergens, and then migrate to draining lymph nodes (DLN). During allergen uptake by DC, IFN-γ, produced in response to high-level LPS, induces DC maturation, expression of costimulatory molecules, and upregulation of DC IL-12 expression. In DLN, mature DCs induce proliferation of naïve T cells (T cell priming), which subsequently differentiate into Th1 cells, via IL-12 and the STAT4 signaling pathway.

Automatic matches of the figure's words to Homo sapiens gene names (unchecked): STAT4, IL12B, IL12A
